A KEGG ortholog group

Diseases
* Otofacial neurodevelopmental syndrome (H02812)

Functional classification
* KEGG Orthology (KO) > Brite Hierarchies > Protein families: genetic information processing > Transcription factors
* Transcription factors > Eukaryotic type > Zinc finger > Cys2His2 others

The ortholog described above: SCAN domain-containing zinc finger protein
KEGG ortholog K09230
Symbol: SCAN

Genes in model organisms
* Homo sapiens (human): ZSCAN30, ZSCAN29, ZSCAN4, ZNF449, ZSCAN23, ZNF396, ZSCAN1, ZSCAN5B, ZSCAN22, PEG3, ZSCAN2, ZNF444, ZSCAN31, ZSCAN5C, ZSCAN18, ZNF24, ZSCAN20, ZSCAN21, ZNF165, ZNF174, ZSCAN26, ZSCAN9, ZNF232, ZSCAN5A, ZSCAN16, ZNF397, ZSCAN10, ZSCAN12
* Mus musculus (house mouse): Zscan5b, Peg3, Zscan2, Zscan21, Zscan12, Zscan18, Zscan22, Zscan4c, Zscan20, Zscan30, Zscan10, Zfp174, Zscan26, Zscan4d, Zfp24, Zscan4b, Zscan4f, Zfp397, Zfp444, Zfp449, Zscan29
* Rattus norvegicus (rat): Zfp494l1, Zfp397, Zfp174, Zscan22, Peg3, 134479624, 134484273, Zscan12, Zscan26, Zscan5b, Zfp444, Zfp494, Zscan10, Zscan21, Zfp24, Zscan30, Zscan18, Zscan20, Zscan4f, Zscan2, Zfp449

References
* Williams AJ et al. Isolation and characterization of a novel zinc-finger protein with transcription repressor activity. J Biol Chem 270:22143-52 (1995) PMID:7673192
* Han ZG et al. Molecular cloning of six novel Kruppel-like zinc finger genes from hematopoietic cells and identification of a novel transregulatory domain KRNB. J Biol Chem 274:35741-8 (1999) doi:10.1074/jbc.274.50.35741
* Wu Y et al. Identification and characterization of two novel human SCAN domain-containing zinc finger genes ZNF396 and ZNF397. Gene 310:193-201 (2003) doi:10.1016/s0378-1119(03)00551-1
* Huntley S et al. A comprehensive catalog of human KRAB-associated zinc finger genes: insights into the evolutionary history of a large family of transcriptional repressors. Genome Res 16:669-77 (2006) doi:10.1101/gr.4842106
